Reaction: 6-chloro-2-hydroxy-4-carboxymuconate-6-semialdehyde (MNXM1363486) + H(+) (MNXM1) = O2 (MNXM735438) + 5-chloroprotocatechuate (MNXM8168)
Mass and charge balanced.
Compounds:
- 6-chloro-2-hydroxy-4-carboxymuconate-6-semialdehyde (MNXM1363486; seedM:cpd22896), C7H3ClO6, charge -2, SMILES O=C(Cl)CC(=CC(=O)C(=O)[O-])C(=O)[O-]
- H(+) (MNXM1; mnx:PROTON), H, charge 1, SMILES [H+]
- O2 (MNXM735438; chebi:15379), O2, charge 0, SMILES O=O
- 5-chloroprotocatechuate (MNXM8168; metacycM:CPD-11222), C7H4ClO4, charge -1, SMILES O=C([O-])C1=CC(O)=C(O)C(Cl)=C1

The same reaction in each source database:
- ModelSEED: O2 + 5-chloro-3,4-dihydroxybenzoate = H+ + 6-chloro-2-hydroxy-4-carboxymuconate-6-semialdehyde

Names: RXN-10425.c; protocatechuate 4,5-dioxygenase
EC numbers: 1.13.11.8 (protocatechuate 4,5-dioxygenase)
Source identifiers: ModelSEED rxn20899
MetaNetX MNXR196547
